A compound

Properties:
Formula: C12H18CaO14
Exact mass: 426.0322
Mol weight: 426.34

The compound described above: D-Galacturonic acid calcium salt
KEGG compound C17477

Cross-references:
PubChem: 96023825
ChEBI: 81119
NIKKAJI: J368.087H
